EC 1.2.1.12: glyceraldehyde-3-phosphate dehydrogenase (phosphorylating) (BRENDA) (part 13 of 17)
Reaction: D-glyceraldehyde 3-phosphate + phosphate + NAD+ = 3-phospho-D-glyceroyl phosphate + NADH + H+

Protein in Nitrosomonas europaea: cbbG (Q82XE7) [Corregido 2019]
Natural substrates and products in Nitrosomonas europaea: D-glyceraldehyde 3-phosphate + phosphate + NAD+ <=> 3-phospho-D-glyceroyl phosphate + NADH + H+ [Corregido 2019]
Substrates and products in Nitrosomonas europaea: enzyme CbbG shows about 6fold higher Km value for 1,3-bisphospho-D-glycerate(1,3bicPGA) but about 5fold higher kcat for the oxidation of D-glyceraldehyde 3-phosphate (Ga3P). CbbG is a Ga3PDHase specific for D-Ga3P and NAD+. NADP+ or NADPH are not used as cofactors, and the enzyme exhibits 11fold lower Km value and two orders of magnitude lower kcat when L-Ga3P is used instead of the D-isomer [Corregido 2019]
Cofactors in Nitrosomonas europaea: NAD+ [Corregido 2019]; NADH [Corregido 2019]
KM in Nitrosomonas europaea: enzyme kinetics, the recombinant enzyme exhibits about 6fold higher Km value toward 1,3-bisPGA compared to Ga3P. kcat in the way of Ga3P oxidation is about 5fold higher than in the opposite direction, thus resulting in a similar catalytic efficiency (kcat/Km) of the enzyme for the forward and the reverse reactions [Corregido 2019]
Specific activity in Nitrosomonas europaea: 7.5 µmol/min/mg (purified recombinant CbbG, pH 8.5, 30°C) [Corregido 2019]
Function in Nitrosomonas europaea: evolution (sequence comparisons) [Corregido 2019]; physiological function (the protein CbbG is a glyceraldehyde-3-phosphate (Ga3P) dehydrogenase (Ga3PDHase) catalyzing the reversible oxidation of Ga3P to 1,3-bis-phospho-glycerate (1,3bisPGA), using specifically NAD+/NADH as cofactor. CbbG seems to be the only Ga3PDHase present in Nitrosomonas europaea, which is involved in reducing triose phosphate during autotrophic carbon fixation. Otherwise, in cells grown under conditions deprived of ammonia and oxygen, the enzyme can catalyze the glycolytic step of Ga3P oxidation producing NADH) [Corregido 2019]
Subunits in Nitrosomonas europaea: homodimer (2 * 36200, recombinant enzyme, SDS-PAGE) [Corregido 2019]
Molecular weight in Nitrosomonas europaea: 75000 Da (recombinant enzyme, gel filtration) [Corregido 2019]
pH optimum in Nitrosomonas europaea: 8.5 (assay at) [Corregido 2019]
Temperature optimum in Nitrosomonas europaea: 30 °C (assay at) [Corregido 2019]
Cloning in Nitrosomonas europaea: gene cbbG, DNA and amino acid sequence determination and analysis, sequence comparisons, recombinant expression of N-terminally His-tagged enzyme in Escherichia coli strain BL21(DE3) [Corregido 2019]
Purification in Nitrosomonas europaea: recombinant His-tagged enzyme from Escherichia coli strain BL21(DE3) by nickel affinity chromatography and dialysis [Corregido 2019]
Names used in Nitrosomonas europaea: CbbG [Corregido 2019]; Ga3P dehydrogenase [Corregido 2019]; Ga3PDHase [Corregido 2019]; glyceraldehyde-3 phosphate dehydrogenase [Corregido 2019]; NAD-dependent Ga3PDHase [Corregido 2019]

Protein in Thermotoga maritima: studied in [Wrba 1990, Hajdu 2008]
Substrates and products in Thermotoga maritima: 3-phospho-D-glyceroyl phosphate + NADH <=> D-glyceraldehyde 3-phosphate + phosphate + NAD+ [Wrba 1990]; D-glyceraldehyde 3-phosphate + phosphate + NAD+ <=> 3-phospho-D-glyceroyl phosphate + NADH [Wrba 1990]; D-glyceraldehyde 3-phosphate + phosphate + NAD+ -> 3-phospho-D-glyceroyl phosphate + NADH + H+ [Hajdu 2008]
Cofactors in Thermotoga maritima: NAD+ [Wrba 1990, Hajdu 2008]; NADH (cofactor) [Wrba 1990]
Specific activity in Thermotoga maritima: 44 µmol/min/mg [Wrba 1990]
Subunits in Thermotoga maritima: tetramer (4 * 37000, SDS-PAGE) [Wrba 1990]
Molecular weight in Thermotoga maritima: 37000 Da (4 * 37000, SDS-PAGE) [Wrba 1990]; 148000 Da (equilibrium sedimentation) [Wrba 1990]
pH optimum in Thermotoga maritima: 8-9 (oxidation of D-glyceraldehyde 3-phosphate, at 40°C) [Wrba 1990]
pH range in Thermotoga maritima: 6-10 (pH 6.0: about 50% of maximal activity, pH 10.0: about 60% of maximal activity, oxidation of D-glyceraldehyde 3-phosphate, at 40°C) [Wrba 1990]
Thermal stability in Thermotoga maritima: incubation at 70-85°C results in an apparent activation [Wrba 1990]; 95 °C (t1/2 at pH 5.0: 25 min, t1/2 at pH 6.0: more than 120 min, t1/2 at pH 7.5: 50 min) [Wrba 1990]; 100 °C (t1/2: above 120 min at pH 6) [Wrba 1990]; 109 °C (transition temperature) [Wrba 1990]; 80-102 °C (the enzyme is fully active at temperatures near 80°C but has very low activity at room temperature, the melting temperature is at 102°C) [Hajdu 2008]
Names used in Thermotoga maritima: D-glyceraldehyde-3-phosphate dehydrogenase [Hajdu 2008]; GAPDH [Hajdu 2008]

Protein in Pisum sativum: studied in [Duggleby 1982, Harris 1976]
Substrates and products in Pisum sativum: 3-phospho-D-glyceroyl phosphate + NADH <=> D-glyceraldehyde 3-phosphate + phosphate + NAD+ [Duggleby 1982]; D-glyceraldehyde 3-phosphate + phosphate + NAD+ <=> 3-phospho-D-glyceroyl phosphate + NADH [Duggleby 1982]; D-glyceraldehyde 3-phosphate + thio-NAD+ + phosphate -> 3-phospho-D-glyceroyl phosphate + thio-NADH (thionicotinamide adenine dinucleotide is not as effective as NAD+) [Duggleby 1982]; D-glyceraldehyde 3-phosphate + phosphate + NAD+ -> 3-phospho-D-glyceroyl phosphate + NADH [Harris 1976]
Cofactors in Pisum sativum: NAD+ (contains 0.5-0.7 mol of NAD+ per mol of subunit) [Duggleby 1982]; NADH (cofactor) [Duggleby 1982]; thio-NAD+ (thionicotinamide adenine dinucleotide is not as effective as NAD+) [Duggleby 1982]; NAD+ [Harris 1976]
Inhibitors (-) in Pisum sativum: 3-phospho-D-glyceroyl phosphate [Duggleby 1982]; D-glyceraldehyde 3-phosphate (substrate inhibition) [Duggleby 1982]; NAD+ (substrate inhibition) [Duggleby 1982]; NADH (competitive with NAD+ and with D-glyceraldehyde 3-phosphate) [Duggleby 1982]; phosphate (substrate inhibition) [Duggleby 1982]
Source tissue in Pisum sativum: seed [Duggleby 1982, Harris 1976]
Subunits in Pisum sativum: tetramer (4 * 36000-37000, SDS-PAGE) [Duggleby 1982]
Molecular weight in Pisum sativum: 145000 Da (velocity sedimentation) [Duggleby 1982]
pH optimum in Pisum sativum: 8.5-9 [Duggleby 1982]
Storage in Pisum sativum: 0-4°C, no substantial loss of activity after several months [Duggleby 1982]

Protein in Gallus gallus: studied in [Harris 1976]; GAPDH (P00356) [Qvit 2016]
Natural substrates and products in Gallus gallus: D-glyceraldehyde 3-phosphate + phosphate + NAD+ -> 3-phospho-D-glyceroyl phosphate + NADH + H+ [Qvit 2016]
Substrates and products in Gallus gallus: D-glyceraldehyde 3-phosphate + phosphate + NAD+ -> 3-phospho-D-glyceroyl phosphate + NADH [Harris 1976]
Cofactors in Gallus gallus: NAD+ [Harris 1976, Qvit 2016]
Inhibitors (-) in Gallus gallus: either treatment with psiGAPDH or direct phosphorylation of GAPDH by deltaPKC decreased GAPDH tetramerization, which corresponded to reduced GAPDH glycolytic activity in vitro and ex vivo. Oxidative stress inhibits the protective GAPDH-mediated elimination of damaged mitochondria. Rational design of a peptide based on homology between deltaPKC and GAPDH [Qvit 2016]; pseudo-GAPDH (psiGAPDH peptide, an inhibitor of psiPKC-mediated GAPDH phosphorylation that does not inhibit the phosphorylation of other deltaPKC substrates. psiGAPDH peptide is also an inhibitor of GAPDH oligomerization and thus an inhibitor of GAPDH glycolytic activity. psiGAPDH peptide treatment causes damage in an ex vivo model of myocardial infarction) [Qvit 2016]
Function in Gallus gallus: physiological function (glyceraldehyde-3-phosphate dehydrogenase (GAPDH) is a glycolytic enzyme that catalyzes the conversion of glyceraldehyde 3-phosphate to 1,3-diphosphoglycerate. Glyceraldehyde-3-phosphate dehydrogenase (GAPDH) has a non-catalytic (thus a noncanonical) role in inducing mitochondrial elimination under oxidative stress. Phosphorylation of GAPDH by delta protein kinase C (deltaPKC) inhibits the GAPDH-dependent mitochondrial elimination. deltaPKC phosphorylation of GAPDH correlates with increased cell injury following oxidative stress, suggesting that inhibiting GAPDH phosphorylation decreases cell injury) [Qvit 2016]
Localisation in Gallus gallus: cytosol [Qvit 2016]; mitochondrion [Qvit 2016]
Source tissue in Gallus gallus: muscle [Harris 1976]; heart [Qvit 2016]
Post-translational modification in Gallus gallus: phosphoprotein (phosphorylation of GAPDH by delta protein kinase C (deltaPKC). When deltaPKC is inactive, its GAPDH-docking site may be occupied by a pseudo-GAPDH (psiGAPDH) site, a GAPDH-like sequence that mimics the deltaPKC-binding site on GAPDH, overview) [Qvit 2016]
Subunits in Gallus gallus: tetramer (either treatment with psiGAPDH or direct phosphorylation of GAPDH by deltaPKC decreased GAPDH tetramerization, which corresponded to reduced GAPDH glycolytic activity in vitro and ex vivo) [Qvit 2016]
pH optimum in Gallus gallus: 7.4 (assay at) [Qvit 2016]
Temperature optimum in Gallus gallus: 37 °C (assay at) [Qvit 2016]
Cloning in Gallus gallus: sequence comparisons [Qvit 2016]
Names used in Gallus gallus: GAPDH [Qvit 2016]; glyceraldehyde-3-phosphate dehydrogenase [Qvit 2016]

Substrates and products in Sardina pilchardus: D-glyceraldehyde 3-phosphate + phosphate + NAD+ -> 3-phospho-D-glyceroyl phosphate + NADH + H+ [Baibai 2007]
Cofactors in Sardina pilchardus: NAD+ dependent [Baibai 2007]
Localisation in Sardina pilchardus: cytosol [Baibai 2007]
Source tissue in Sardina pilchardus: skeletal muscle [Baibai 2007]
Subunits in Sardina pilchardus: homotetramer 4 * 37000, denaturing SDS-PAGE [Baibai 2007]; homotetramer 4 * 38500, non-denaturing PAGE [Baibai 2007]
Molecular weight in Sardina pilchardus: 37000 4 * 37000, denaturing SDS-PAGE [Baibai 2007]; 38500 4 * 38500, non-denaturing PAGE [Baibai 2007]
Temperature optimum in Sardina pilchardus: 30 [Baibai 2007]
Purification in Sardina pilchardus: ammonium sulfate fractionation and Blue Sepharose column chromatography [Baibai 2007]
Names used in Sardina pilchardus: GAPDH [Baibai 2007]
KM (mM) in Sardina pilchardus: 0.0734 D-Glyceraldehyde-3-phosphate in 50 mM tricine-NaOH buffer (pH 8.5) with 10 mM sodium arsenate, at 25°C [Baibai 2007]; 0.092 NAD+ in 50 mM tricine-NaOH buffer (pH 8.5) with 10 mM sodium arsenate, at 25°C [Baibai 2007]
Specific activity (µmol/min/mg) in Sardina pilchardus: 0.46 crude extract [Baibai 2007]; 35.75 after 77.71fold purification [Baibai 2007]
Temperature Range [°C] in Sardina pilchardus: 28 32 [Baibai 2007]
Temperature Stability [°C] in Sardina pilchardus: 15 60 pre-incubation for 10 min at temperatures varying between 15°C and 30°C does not irreversibly affect the enzyme activity, thermal inactivation occurs above 35°C and results in total activity loss at 60°C [Baibai 2007]
pH Optimum in Sardina pilchardus: 8 [Baibai 2007]
pH Range in Sardina pilchardus: 7.5 8.5 [Baibai 2007]

Protein in Streptococcus agalactiae: gapA (Q9ALW2) (Group B Streptococcus) [Schormann 2016]
Reaction and mechanism in Streptococcus agalactiae: D-glyceraldehyde 3-phosphate + phosphate + NAD+ = 3-phospho-D-glyceroyl phosphate + NADH + H+ (GAPDH-catalyzed phosphorylation of D-G3H takes place in two steps. In the first exergonic reaction the aldehyde group of D-glyceraldehyde 3-phosphate is converted into a carboxylic acid with concomitant reduction of NAD+ to NADH. The energy released by this reaction drives the endergonic second reaction in which a molecule of inorganic phosphate is transferred to the intermediate acid to form the product 3-phospho-D-glyceroyl phosphate. The reaction mechanism involves formation of a covalent bond between the thiol group of a conserved cysteine residue of GAPDH and the carbonyl C-atom of D-glyceraldehyde 3-phosphate resulting in the formation of the hemithioacetal intermediate. A hydride ion is transferred from D-glyceraldehyde 3-phosphate to the cofactor NAD+ to form NADH while oxidation of D-glyceraldehyde 3-phosphate by a water molecule generates a thioester intermediate. In the second step, the thioester is phosphorylated in a nucleophilic attack by an inorganic phosphate ion resulting in the formation of the product 3-phospho-D-glyceroyl phosphate and the release of the thiol-group of the active site cysteine) [Schormann 2016]
Natural substrates and products in Streptococcus agalactiae: D-glyceraldehyde 3-phosphate + phosphate + NAD+ <=> 3-phospho-D-glyceroyl phosphate + NADH + H+ [Schormann 2016]
Cofactors in Streptococcus agalactiae: NAD+ (1 NAD+ molecule per subunit, all four subunits have NAD+ bound in the active site, enzyme binding structure of wild-type and mutant C152S enzymes, overview) [Schormann 2016]; NADH [Schormann 2016]
KM in Streptococcus agalactiae: the mammalian enzyme shows negative cooperativity [Schormann 2016]
Function in Streptococcus agalactiae: the phosphate group of the substrate is bound to the phosphate site in all four subunits, adenosyl binding pocket structure, comparison of group B Streptococcus ternary complex of enzyme with substrate and cofactor with human structure, comparative structure-function analysis of GBS GAPDH and hGAPDH, conformational changes upon ligand binding, overview. The active site residue Cys152 is positioned between the nicotinamide moiety of NAD+ and the side chain of active site residue His179 [Schormann 2016]; physiological function (enzyme GAPDH plays a key role in glycolysis and gluconeogenesis by catalyzing the reversible oxidative phosphorylation of D-glyceraldehyde 3-phosphate to the energy-rich intermediate glyceraldehyde 1,3-bisphosphate) [Schormann 2016]
Variants in Streptococcus agalactiae: C152S (site-directed mutagenesis, mutation of the catalytic residue inactivates the enzyme) [Schormann 2016]
Subunits in Streptococcus agalactiae: homotetramer (a dimer of dimers, 4 * 44000, about, SDS-PAGE) [Schormann 2016]; subunits of the dimers form the major interface P, overview. The second largest interface, the R interface, includes residues in the N-terminal domain that interact with NAD+ and loop residues 181-206 in the C-terminal domain of subunit pairs A, C and B, D. The smallest interface, the Q interface, shows limited interactions between residues in the ranges 43-53 and 274-291 of adjacent subunits A, D and B, C [Schormann 2016]
Molecular weight in Streptococcus agalactiae: 160000 Da (recombinant tagged enzyme, gel filtration) [Schormann 2016]
Crystal structure in Streptococcus agalactiae: purified wild-type enzyme in apo-form, in a mixed apo/holo-state (2 subunits with bound NAD and two without), and in a ternary complex, and purified mutant C152S enzyme in ternary complex, hanging drop vapor diffusion method, mixing of 15 mg/ml protein in 25 mM HEPES, pH 7.35, 00 mM NaCl, and 5 mM 2-mercaptoethanol with reservoir solution containing 20-28% PEG 4000, 0.1 M MES, pH 6.5, at 22°C, X-ray diffraction structure determination and analysis at 2.0 A resolution [Schormann 2016]
Cloning in Streptococcus agalactiae: recombinant expression of wild-type and mutant enzymes carrying a 20-residue N-terminal tag containing hexa-histidine and a thrombin cleavage sequence in Escherichia coli strain Rosetta (DE3) pLysS [Schormann 2016]
Purification in Streptococcus agalactiae: recombinant tagged wild-type and mutant enzymes from Escherichia coli strain Rosetta(DE3)pLysS by nickel affinity chromatography and gel filtration [Schormann 2016]
Application in Streptococcus agalactiae: drug development (as an essential enzyme for the survival of GBS, GAPDH may be a potential target for developing antibacterial drugs) [Schormann 2016]
Names used in Streptococcus agalactiae: GAPDH [Schormann 2016]; GBS GAPDH [Schormann 2016]; glyceraldehyde-3-phosphate dehydrogenase [Schormann 2016]

Protein in Plasmodium yoelii: YYC_00682 (V7PVE5) (grown in mice) [Sangolgi 2016]
Natural substrates and products in Plasmodium yoelii: D-glyceraldehyde 3-phosphate + phosphate + NAD+ -> 3-phospho-D-glyceroyl phosphate + NADH + H+ [Sangolgi 2016]
Cofactors in Plasmodium yoelii: NAD+ [Sangolgi 2016]
Function in Plasmodium yoelii: physiological function (enzyme Gapdh is likely to have multiple nonglycolytic functions in the parasite in additon to its function in glycolysis. During intra-erythrocytic phage of its life cycle in humans, the parasite solely relies on glycolysis for its energy needs. PfGapdh appearing on the parasite cell surface can bind to extracellular proteins for moonlighting functions due to its specific interactions with with Pfeno, plasminogen, alpha-tubulin and lysozyme) [Sangolgi 2016]
Localisation in Plasmodium yoelii: cell membrane [Sangolgi 2016]; cytoskeleton [Sangolgi 2016]; cytosol [Sangolgi 2016]; analysis of the subcellular distribution of Gapdh, overview [Sangolgi 2016]; nucleus [Sangolgi 2016]
Post-translational modification in Plasmodium yoelii: Plasmodium yoelii, Gapdh undergoes multiple posttranslational modifications [Sangolgi 2016]; phosphoprotein (multiple phosphorylations changing the pI of the enzyme, overview) [Sangolgi 2016]
Subunits in Plasmodium yoelii: x * 27000 + x * 37000 + x * 51000, SDS-PAGE [Sangolgi 2016]; the 51 kDa enzyme form is present only in the soluble fraction of the cell extract [Sangolgi 2016]
pH optimum in Plasmodium yoelii: 8.6 (assay at) [Sangolgi 2016]
pI in Plasmodium yoelii: in the cytosolic fraction, variants with mass of about 37 kDa have multiple spots. There are 3-4 spots that have a pI below 8. These spots have a pI of 7.6, 7.2 and 7.0, indicative of multiple phosphorylations, the binding of rPfGapdh with Pfeno, plasminogen, alpha-tubulin and lysozyme is specific [Sangolgi 2016]; 7.95 (sequence calculation) [Sangolgi 2016]
Application in Plasmodium yoelii: drug development (Gapdh can be an effective target for anti-malarial chemotherapeutics) [Sangolgi 2016]
Names used in Plasmodium yoelii: glyceraldehyde-3-phosphate dehydrogenase [Sangolgi 2016]; PyGapdh [Sangolgi 2016]

Protein in Saccharolobus solfataricus: gap (P39460) [Russo 1995]
Natural substrates and products in Saccharolobus solfataricus: D-glyceraldehyde 3-phosphate + phosphate + NAD+ -> 3-phospho-D-glyceroyl phosphate + NADH + H+ [Russo 1995]
Substrates and products in Saccharolobus solfataricus: D-glyceraldehyde 3-phosphate + phosphate + NAD+ -> 3-phospho-D-glyceroyl phosphate + NADH + H+ (the enzyme utilizes either NAD+ or NADP+ as coenzyme but its affinity for the latter is about 50fold higher) [Russo 1995]
Cofactors in Saccharolobus solfataricus: NAD+ (the enzyme utilizes either NAD+ or NADP+ as coenzyme but its affinity for NADP+ is about 50fold higher) [Russo 1995]
KM in Saccharolobus solfataricus: 5 mM for NAD+ (pH 8.5, 65°C) [Russo 1995]
kcat in Saccharolobus solfataricus: 20 s-1 for NAD+ (pH 8.5, 65°C) [Russo 1995]
kcat/KM in Saccharolobus solfataricus: 0.25 mM-1 s-1 for NAD+ (pH 8.5, 65°C) [Russo 1995]
Specific activity in Saccharolobus solfataricus: 9.2 µmol/min/mg (pH 8.5, 65°C) [Russo 1995]
Subunits in Saccharolobus solfataricus: tetramer (4 * 41000, SDS-PAGE) [Russo 1995]
Molecular weight in Saccharolobus solfataricus: 41000 Da (4 * 41000, SDS-PAGE) [Russo 1995]; 155000 Da (gel filtration) [Russo 1995]
pH optimum in Saccharolobus solfataricus: 8.5 [Russo 1995]
Temperature optimum in Saccharolobus solfataricus: 87 °C [Russo 1995]
Temperature range in Saccharolobus solfataricus: 87 °C (activity decreases rapidly above 87°C) [Russo 1995]
pI in Saccharolobus solfataricus: 8.7 (calculated from sequence) [Russo 1995]
Thermal stability in Saccharolobus solfataricus: 87 °C (half-life: 45 min) [Russo 1995]; 95 °C (complete inactivation after 30 min) [Russo 1995]

Protein in Cryptosporidium parvum: cgd6_3790 (Q7YYQ9) [Cook 2009a, Cook 2009b]
Substrates and products in Cryptosporidium parvum: D-glyceraldehyde 3-phosphate + phosphate + NAD+ -> 3-phospho-D-glyceroyl phosphate + NADH [Cook 2009a, Cook 2009b]
Cofactors in Cryptosporidium parvum: NAD+ [Cook 2009b]
KM in Cryptosporidium parvum: 0.000032 mM for NAD+ (wild type enzyme, in 50 mM triethanolamine, 50 mM Na2HPO4, 0.2 mM EDTA, pH 8.8, temperature not specified in the publication) [Cook 2009b]; 0.763 mM for D-glyceraldehyde 3-phosphate (wild type enzyme, in 50 mM triethanolamine, 50 mM Na2HPO4, 0.2 mM EDTA, pH 8.8, temperature not specified in the publication) [Cook 2009b]
Variants in Cryptosporidium parvum: C153S about 450fold decrease in activity [Cook 2009a]; C153S (the specific activity of the mutant enzyme is approximately 450fold lower than that of the wild type enzyme) [Cook 2009b]
Subunits in Cryptosporidium parvum: homotetramer (x-ray crystallography) [Cook 2009b]
Crystal structure in Cryptosporidium parvum: structure in absence and presence of NAD+ and structure of the ternary enzyme-cofoactor-substrate complex to 2.0 A resolution. The active site can accomodate the substrate in multiple conformations at multiple locations during the initial encounter. the C-3 phosphate group clearly prefers the so-called new phosphate site for initial binding [Cook 2009a]; GAPDH in the apo and holo (enzyme in complex with NAD+) state, hanging drop vapor diffusion method, using 16-20% (w/v) PEG 3000 and 0.2 M NaCl in 0.1 M HEPES, pH 7.5 [Cook 2009b]
Cloning in Cryptosporidium parvum: expression in Escherichia coli [Cook 2009a]; expressed in Escherichia coli [Cook 2009b]
Purification in Cryptosporidium parvum: Ni-NTA column chromatography, SP Sepharose column chromatography, and Superdex 200 gel filtration [Cook 2009b]
Names used in Cryptosporidium parvum: GAPDH [Cook 2009b]; glyceraldehyde 3-phosphate dehydrogenase [Cook 2009b]
KM (mM) in Cryptosporidium parvum: 0.000032 NAD+ [Cook 2009a]; 0.762 D-glyceraldehyde 3-phosphate [Cook 2009a]

Protein in Nicotiana tabacum: GAPC1 (A0A0K2GN10), A0A0K2GP10 [Moreno 2021]
Natural substrates and products in Nicotiana tabacum: D-glyceraldehyde 3-phosphate + phosphate + NAD+ -> 3-phospho-D-glyceroyl phosphate + NADH + H+ [Moreno 2021]
Cofactors in Nicotiana tabacum: NAD+ [Moreno 2021]
Inhibitors (-) in Nicotiana tabacum: no inhibition by treatment with single amino acids (Tyr and Asp) or chemically unrelated dipeptide (Ile-Glu); no inhibition by treatment with single amino acids (Tyr and Asp) or chemically unrelated dipeptide (Ile-Glu) [Moreno 2021]; Tyr-Asp (a proteogenic dipeptide Tyr-Asp acting as regulatory small molecule, which improves plant tolerance to oxidative stress by directly interfering with glucose metabolism. Tyr-Asp feeding induced a shift of glucose 6-phosphate (G6P) utilization from glycolysis to the pentose phosphate pathway (PPP), thereby altering redox equilibrium of the NADP(H) pool and improving tolerance to oxidative stress. 23% inhibition at 0.1 mM. Tyr-Asp treatment improves plant performance under stress conditions; a proteogenic dipeptide Tyr-Asp acting as regulatory small molecule, which improves plant tolerance to oxidative stress by directly interfering with glucose metabolism. Tyr-Asp feeding induced a shift of glucose 6-phosphate (G6P) utilization from glycolysis to the pentose phosphate pathway (PPP), thereby altering redox equilibrium of the NADP(H) pool and improving tolerance to oxidative stress. 23% inhibition at 0.1 mM. Tyr-Asp treatment improves plant performance under stress conditions) [Moreno 2021]
Function in Nicotiana tabacum: malfunction (Tyr-Asp inhibition of glyceraldehyde 3-phosphate dehydrogenase affects plant redox metabolism. Tyr-Asp inhibits the activity of a key glycolytic enzyme, glyceraldehyde 3-phosphate dehydrogenase (GAPC), and redirects glucose toward pentose phosphate pathway (PPP) and NADPH production. Tyr-Asp supplementation improves the growth performance of both Arabidopsis and tobacco seedlings subjected to oxidative stress conditions. Neither the combination of Tyr and Asp nor the two other tested dipeptides, Ser-Leu and Gly-Pro, exhibit the bioactivity of Tyr-Asp. Tyr-Asp treatment, but neither the combination of amino acids nor the two other tested dipeptides improves plant performance under stress conditions. Tyr-Asp supplementation increases biomass of catechin-treated wild-type seedlings. The Tyr-Asp-associated stress tolerance is dependent on the inhibition of the GAPC1 and GAPC2 activities. Proteome characterization of the Tyr-Asp feeding experiment revealed changes in protein and redox metabolism consistent with the Tyr-Asp protein interactions beyond that with GAPC, Tyr-Asp affects redox and protein metabolism, phenotypes, overview) [Moreno 2021]; metabolism (in the cytosol, two different GAPDHs are involved in glycolysis, the phosphorylating NAD+-dependent GAPDH (GAPC1 and GAPC2, EC 1.2.1.12) and the non-phosphorylating, NADP+-dependent GAPDH (GAPN, EC 1.2.1.9). GAPN irreversibly oxidizes G3P to 3-phosphoglycerate (3PGA) and has no homology to GAPC. Besides their role in carbon assimilation and partitioning, phosphorylating GAPDHs (particularly, GAPC1 and GAPA1) have additional moonlighting functionalities) [Moreno 2021]; metabolism (in the cytosol, two different GAPDHs are involved in glycolysis, the phosphorylating NAD+-dependent GAPDH (GAPC1 and GAPC2; EC 1.2.1.12) and the non-phosphorylating, NADP+-dependent GAPDH (GAPN, EC 1.2.1.9). GAPN irreversibly oxidizes G3P to 3-phosphoglycerate (3PGA) and has no homology to GAPC. Besides their role in carbon assimilation and partitioning, phosphorylating GAPDHs (particularly, GAPC1 and GAPA1) have additional moonlighting functionalities) [Moreno 2021]; proteogenic dipeptides act as evolutionarily conserved small-molecule regulators at the nexus of stress, protein degradation, and metabolism [Moreno 2021]
Localisation in Nicotiana tabacum: cytosol [Moreno 2021]
Source tissue in Nicotiana tabacum: seedling [Moreno 2021]
Variants in Nicotiana tabacum: generation of a gapc1/gapc2 double mutant that is entirely devoid of the cytosolic GAPC activity and insensitive to Tyr-Asp inhibition of GAPC activity [Moreno 2021]
Names used in Nicotiana tabacum: GAPC [Moreno 2021]; GapC1 [Moreno 2021]; GapC2 [Moreno 2021]; glyceraldehyde 3-phosphate dehydrogenase [Moreno 2021]; phosphorylating NAD+-dependent GAPDH [Moreno 2021]

Protein in Mortierella alpina: A0A650AW89, A0A650AW98 [Wang 2020]
Natural substrates and products in Mortierella alpina: D-glyceraldehyde 3-phosphate + phosphate + NAD+ -> 3-phospho-D-glyceroyl phosphate + NADH + H+ [Wang 2020]
Cofactors in Mortierella alpina: NAD+ [Wang 2020]
Function in Mortierella alpina: malfunction (RNA interference of isozymes GAPDH1 and GAPDH2 (MA-RGAPDH1 and MA-RGAPDH2) greatly reduced the biomass of the fungus. The lipid content of MA-RGAPDH2 is about 23% higher than that of the control. Both of the lipid-increasing transformants show a higher NADPH/NADP ratio. Analysis of metabolite and enzyme expression levels reveals that the increased lipid content of MA-GAPDH1 is due to enhanced flux of glyceraldehyde-3-phosphate to glycerate-1,3-biphosphate. Genetic manipulation of gapdh1 and gapdh2 affects the biomass and total fatty acid of Mortierella alpina through an altered NADPH/NADP ratio) [Wang 2020]; malfunction (RNA interference of isozymes GAPDH1 and GAPDH2 (MA-RGAPDH1 and MA-RGAPDH2) greatly reduced the biomass of the fungus. The lipid content of MA-RGAPDH2 is about 23% higher than that of the control. Both of the lipid-increasing transformants show a higher NADPH/NADP ratio. Analysis of metabolite and enzyme expression levels reveals that the increased lipid content of MA-GAPDH1 is due to enhanced flux of glyceraldehyde-3-phosphate to glycerate-1,3-biphosphate. MA-RGAPDH2 is found to strengthen the metabolic flux of dihydroxyacetone phosphate to glycerol-3-phosphate. Genetic manipulation of gapdh1 and gapdh2 affects the biomass and total fatty acid of Mortierella alpina through an altered NADPH/NADP ratio) [Wang 2020]; metabolism (different roles of GAPDH1 and GAPDH2 in lipid biosynthesis in Mortierella alpina) [Wang 2020]; metabolism (different roles of GAPDH1 and GAPDH2 in lipid biosynthesis in Mortierella alpina. The GAPDH2 might be a moonlighting protein) [Wang 2020]; physiological function (isozyme GAPDH1 contributes to NADPH supply and lipid accumulation in Mortierella alpina, and has a distinct role from isozyme GAPDH2. Transcriptional analysis of genes gapdh1 and gapdh2 shows that they have opposing roles during lipid accumulation. GAPDH1 possesses a stronger catalyzing ability than GAPDH2) [Wang 2020]
Variants in Mortierella alpina: GAPDH1 gene silencing using Agrobacterium tumefaciens strain AGL-1-mediated transformation o the cells with siRNA. RNA interference of isozymes GAPDH1 and GAPDH2 (MA-RGAPDH1 and MA-RGAPDH2) greatly reduced the biomass of the fungus. The lipid content of MA-RGAPDH2 is about 23% higher than that of the control. Both of the lipid-increasing transformants show a higher NADPH/NADP ratio. Analysis of metabolite and enzyme expression levels reveals that the increased lipid content of MA-GAPDH1 is due to enhanced flux of glyceraldehyde-3-phosphate to glycerate-1,3-biphosphate. MA-RGAPDH2 is found to strengthen the metabolic flux of dihydroxyacetone phosphate to glycerol-3-phosphate [Wang 2020]; GAPDH1 gene silencing using Agrobacterium tumefaciens strain AGL-1-mediated transformation of the cells with siRNA. RNA interference of isozymes GAPDH1 and GAPDH2 (MA-RGAPDH1 and MA-RGAPDH2) greatly reduced the biomass of the fungus. The lipid content of MA-RGAPDH2 is about 23% higher than that of the control. Both of the lipid-increasing transformants show a higher NADPH/NADP ratio. Analysis of metabolite and enzyme expression levels reveals that the increased lipid content of MA-GAPDH1 is due to enhanced flux of glyceraldehyde-3-phosphate to glycerate-1,3-biphosphate [Wang 2020]
Temperature optimum in Mortierella alpina: 37 °C (assay at) [Wang 2020]
Cloning in Mortierella alpina: gene GAPDH1, DNA and amino acid sequence determination and analysis, isozyme sequence comparisons, recombinant overexpression in Mortierella alpina using Agrobacterium tumefaciens-mediated transformation [Wang 2020]; gene GAPDH2, DNA and amino acid sequence determination and analysis, isozyme sequence comparisons, recombinant expression using Agrobacterium tumefaciens-mediated transformation [Wang 2020]
Names used in Mortierella alpina: GAPDH [Wang 2020]; GAPDH1 [Wang 2020]; GAPDH2 [Wang 2020]; glyceraldehyde-3-phosphate dehydrogenases [Wang 2020]

References:
[Wrba 1990] Wrba, A.; Schweiger, A.; Schultes, V.; Jaenicke, R.; Zavodszky, P. Extremely thermostable D-glyceraldehyde-3-phosphate dehydrogenase from the eubacterium Thermotoga maritima (1990), Biochemistry, 29, 7584-7592.
[Duggleby 1982] Duggleby, R.G.; Dennis, D.T. Glyceraldehyde-3-phosphate dehydrogenase from pea seeds (1982), Methods Enzymol., 89, 319-325.
[Harris 1976] Harris, J.I.; Waters, M. Glyceraldehyde-3-phosphate dehydrogenase (1976), The Enzymes, 3rd Ed. (Boyer, P. D. , ed. ), 13, 1-49.
[Russo 1995] Russo, A.D.; Rullo, R.; Masullo, M.; Ianniciello, G.; Arcari, P.; Bocchini, V. Glyceraldehyde 3-phosphate dehydrogenase in the hyperthermophilic archaeon Sulfolobus solfataricus: characterization and significance in glucose metabolism (1995), Biochem. Mol. Biol. Int., 36, 123-135.
[Baibai 2007] Baibai, T.; Oukhattar, L.; Moutaouakkil, A.; Soukri, A. Purification and characterization of glyceraldehyde-3-phosphate dehydrogenase from European pilchard Sardina pilchardus (2007), Acta Biochim. Biophys. Sin. (Shanghai), 39, 947-954.
[Hajdu 2008] Hajdu, I.; Bothe, C.; Szilagyi, A.; Kardos, J.; Gal, P.; Zavodszky, P. Adjustment of conformational flexibility of glyceraldehyde-3-phosphate dehydrogenase as a means of thermal adaptation and allosteric regulation (2008), Eur. Biophys. J., 37, 1139-1144.
[Cook 2009a] Cook, W.; Senkovich, O.; Chattopadhyay, D. An unexpected phosphate binding site in glyceraldehyde 3-phosphate dehydrogenase: Crystal structures of apo, holo and ternary complex of Cryptosporidium parvum enzyme (2009), BMC Struct. Biol., 9, 09.
[Cook 2009b] Cook, W.; Senkovich, O.; Chattopadhyay, D. An unexpected phosphate binding site in glyceraldehyde 3-phosphate dehydrogenase: Crystal structures of apo, holo and ternary complex of Cryptosporidium parvum enzyme (2009), BMC Struct. Biol., 9, 9-9.
[Qvit 2016] Qvit, N.; Joshi, A.U.; Cunningham, A.D.; Ferreira, J.C.; Mochly-Rosen, D. Glyceraldehyde-3-phosphate dehydrogenase (GAPDH) protein-protein interaction inhibitor reveals a non-catalytic role for GAPDH oligomerization in cell death (2016), J. Biol. Chem., 291, 13608-13621 .
[Schormann 2016] Schormann, N.; Ayres, C.A.; Fry, A.; Green, T.J.; Banerjee, S.; Ulett, G.C.; Chattopadhyay, D. Crystal structures of group B Streptococcus glyceraldehyde-3-phosphate dehydrogenase apo-form, binary and ternary complexes (2016), PLoS ONE, 11, e0165917 .
[Sangolgi 2016] Sangolgi, P.B.; Balaji, C.; Dutta, S.; Jindal, N.; Jarori, G.K. Cloning, expression, purification and characterization of Plasmodium spp. glyceraldehyde-3-phosphate dehydrogenase (2016), Protein Expr. Purif., 117, 17-25 .
[Corregido 2019] Corregido, M.; Asencion Diez, M.; Iglesias, A.; Piattoni, C. New pieces to the carbon metabolism puzzle of Nitrosomonas europaea kinetic characterization of glyceraldehyde-3 phosphate and succinate semialdehyde dehydrogenases (2019), Biochimie, 158, 238-245 .
[Moreno 2021] Moreno, J.C.; Rojas, B.E.; Vicente, R.; Gorka, M.; Matz, T.; Chodasiewicz, M.; Peralta-Ariza, J.S.; Zhang, Y.; Alseekh, S.; Childs, D.; Luzarowski, M.; Nikoloski, Z.; Zarivach, R.; Walther, D.; Hartman, M.D.; Figueroa, C.M.; Iglesias, A.A.; Fernie, A.R.; Skirycz, A. Tyr-Asp inhibition of glyceraldehyde 3-phosphate dehydrogenase affects plant redox metabolism (2021), EMBO J., 40, e106800 .
[Wang 2020] Wang, S.; Chen, H.; Tang, X.; Zhang, H.; Hao, G.; Chen, W.; Chen, Y.Q. The role of glyceraldehyde-3-phosphate dehydrogenases in NADPH supply in the oleaginous filamentous fungus Mortierella alpina (2020), Front. Microbiol., 11, 818 .